Nanomaterial-induced inflammasome activation
Organism: Homo sapiens. WikiPathways WP3890.
Classified as: innate immune response pathway; xenobiotic metabolic pathway; nanomaterial response pathway; regulatory pathway; macrophage

This is a schematic diagram illustrating putative pathways for NAMP (nanomaterial-associated molecular patters)-induced NLRP3 inflammasome activation. Pathogen-associated molecular patterns (PAMPs) eg. lipopolysaccharides (LPS) are recognized by Toll-like receptors (TLRs) on the cell membrane, which leads to NF-κB activation and upregulation of pro-interleukin (IL)-1β and NLRP3 expression. High aspect radio nanomaterials (i.e. long multiwalled carbon nanotubes) are thought to trigger “frustrated phagocytosis” in macrophages, leading to NADPH oxidase (NOX1) activation, reactive oxygen species (ROS) generation and inflammasome activation. Smaller nanomaterials (i.e. short carbon nanotubes or silver nanoparticles of 28 nm), on the other hand, could be phagocytosed and once inside the cell induce lysosomal damage leading to release of cathepsins which cause mitochondrial damage and ROS production. In both cases, interaction of phagocytes with NAMPs induces an overproduction of ROS which results in assembly of NLRP3, ASC (apoptosis-associated speck-like protein containing a CARD), and pro-caspase-1 into the multimeric inflammasome complex, resulting in activation of caspase-1, and release of mature IL-1β, a key pro-inflammatory mediator.

How the pathway is wired (the order is not curated; it follows the arrows of the diagram):
1. Nanomaterial-associated molecular patterns stimulates NOX1
2. Nanomaterial-associated molecular patterns stimulates Lysosome
3. NOX1 -> ROS
4. ROS -> NLRP3:pro-CASP1:ASC (PYCARD) complex
5. Lysosome -> CTSB
6. Lysosome -> ROS
7. CTSB -> mitochondria
8. mitochondria -> ROS
9. PAMPs binds TLR4
10. TLR4 -> NFKB1
11. NFKB1 -> NLRP3:pro-CASP1:ASC (PYCARD) complex
12. NFKB1 drives transcription or translation of IL1B RNA [nucleus]
13. IL1B RNA [nucleus] -> pro-IL-1b (IL1B)
14. pro-IL-1b (IL1B) => IL1B (catalysed by CASP1)
15. Potassium => Potassium
16. Potassium -> NLRP3:pro-CASP1:ASC (PYCARD) complex
17. pro-CASP1 -> CASP1

Members (8): IL1B, NLRP3, CTSB, NFKB1, TLR4, CASP1, PYCARD, NOX1

Compounds: ROS, Potassium

Diagram labels: Inflammasome; Nucleus
References:
- Farrera C et al. (2015) It takes two to tango: Understanding the interactions between engineered nanomaterials and the immune system. Eur J Pharm Biopharm. PMID 25770769
- Bhattacharya K et al. (2013) Mechanisms of carbon nanotube-induced toxicity: focus on pulmonary inflammation. Adv Drug Deliv Rev. PMID 23751779